Irani2015 - Genome-scale metabolic model of P.pastoris N-glycosylation (BioModels BIOMD0000001096): genome-scale metabolic model of Komagataella pastoris
Irani2015 - Genome-scale metabolic model of P.pastoris N-glycosylation
This model is described in the article:
Genome-scale metabolic model of Pichia pastoris with native and humanized glycosylation of recombinant proteins.
Irani ZA, Kerkhoven E, Shojaosadati SA, Nielsen J.
Biotechnol. Bioeng. 2015 Oct;
Pichia pastoris is used for commercial production of human therapeutic proteins, and genome-scale models of P. pastoris metabolism have been generated in the past to study the metabolism and associated protein production by this yeast. A major challenge with clinical usage of recombinant proteins produced by P. pastoris is the difference in N-glycosylation of proteins produced by humans and this yeast. However, through metabolic engineering a P. pastoris strain capable of producing humanized N-glycosylated proteins was constructed. The current genome-scale models of P. pastoris do not address native nor humanized N-glycosylation, and we therefore developed ihGlycopastoris, an extension to the iLC915 model with both native and humanized N-glycosylation for recombinant protein production, but also an estimation of N-glycosylation of P. pastoris native proteins. This new model gives a better predictions of protein yield, demonstrates the effect of the different types of N-glycosylation of protein yield, and can be used to predict potential targets for strain improvement. The model represents a step towards a more complete description of protein production in P. pastoris, which is required for using these models to understand and optimize protein production processes. This article is protected by copyright. All rights reserved.

The model has 1595 reactions, 1443 metabolites and 916 genes. Metabolites by compartment: cytosol 781, mitochondrion 285, ER 112, peroxisome 84, extracellular 76, golgi 71, vacuole 34.

Subsystems (reactions, genes):
- Mitochondrial transport: 107, 25
- Fatty acid biosynthesis: 80, 13
- Purine metabolism: 71, 84
- Exchange reaction: 58, 1
- Fatty acid metabolism: 53, 10
- Transport, plasma membrane: 52, 30
- Aminoacyl-tRNA biosynthesis: 50, 41
- Pyrimidine metabolism: 44, 63
- Glycerophospholipid metabolism: 43, 23
- Sphingolipid metabolism: 43, 14
- Transport recombinant protein: 42, 0
- Humanized N-glycosylation processing: 36, 0
- Native N-glycosylation processing: 35, 5
- Pyruvate metabolism: 32, 39
- N-Glycan metabolism: 32, 39
- Steroid biosynthesis: 32, 19
- Cysteine and methionine metabolism: 31, 29
- Metabolic pathways: 28, 38
- Peroxisomal transport: 28, 4
- Vacuolar transport: 26, 12
- Valine, leucine and isoleucine degradation: 25, 5
- Nicotinate and nicotinamide metabolism: 25, 10
- Arginine and proline metabolism: 24, 17
- Alanine, aspartate and glutamate metabolism: 23, 23
- ER transport: 22, 0
- Inositol phosphate metabolism: 20, 16
- Tryptophan metabolism: 19, 11
- Valine, leucine and isoleucine biosynthesis: 19, 8
- Citrate cycle (TCA cycle): 18, 15
- Phenylalanine, tyrosine and tryptophan biosynthesis: 18, 16
- Exchange recombinant protein: 18, 0
- Glycine, serine and threonine metabolism: 17, 18
- Folate biosynthesis: 17, 6
- Biosynthesis of very long fatty acids: 17, 6
- Starch and sucrose metabolism: 17, 20
- Pentose phosphate pathway: 16, 19
- Porphyrin and chlorophyll metabolism: 16, 17
- Histidine metabolism: 16, 8
- Glutathione metabolism: 16, 21
- Oxidative phosphorylation: 14, 114
- Glycolysis / Gluconeogenesis: 13, 20
- Lysine degradation: 13, 10
- One carbon pool by folate: 13, 8
- Biosynthesis of unsaturated fatty acids: 13, 8
- Glycerolipid metabolism: 12, 13
- Pantothenate and CoA biosynthesis: 11, 10
- Terpenoid backbone biosynthesis: 11, 11
- Glycosylphosphatidylinositol(GPI)-anchor biosynthesis: 11, 22
- Fructose and mannose metabolism: 11, 14
- Golgi transport: 11, 0
- Lysine biosynthesis: 10, 6
- Riboflavin metabolism: 10, 9
- Biomass Composition: 10, 3
- N-glycan metabolism: 10, 8
- beta-Alanine metabolism: 9, 6
- Amino sugar and nucleotide sugar metabolism: 9, 12
- Ubiquinone and other terpenoid-quinone biosynthesis: 9, 8
- Methanol metabolism: 9, 15
- Polyphosphate metabolism: 8, 8
- Host N-glycosylation: 8, 5
- Sulfur metabolism: 7, 5
- Humanized N-glycosylation precursors: 7, 0
- Glyoxylate and dicarboxylate metabolism: 6, 4
- Thiamine metabolism: 6, 7
- Lipoic acid metabolism: 6, 3
- Recombinant protein polymerization: 6, 0
- Tyrosine metabolism: 5, 2
- Biotin metabolism: 4, 3
- Propanoate metabolism: 4, 2
- Peroxisomal trasnport: 4, 0
- Transport plasma membrane: 4, 0
- Biosynthesis of FAB: 4, 0
- Phenylalanine metabolism: 3, 2
- Flavonoid biosynthesis: 2, 7
- Ether lipid metabolism: 2, 2
- Carnitine O-acetyltransferase: 2, 3
- Peroxisomal Transport: 2, 0
- Vacuolar trasnport: 2, 0
- Transport of FAB: 2, 0
- Fatty ac: 1, 1
- Butanoate metabolism: 1, 0
- Golgi trasnport: 1, 0
- GrowthRate: 1, 0
- Maintenance: 1, 0
- Reactions with no subsystem: 1, 1

Biomass reaction Biomass (g/gDW): 35.7 ATP_C10H16N5O13P3 + 35.7 H2O_H2O + 0.37 Protein_C2H4NO2R(C2H2NOR)n + 0.0583 RNA_C10H18O13P2R2(C5H8O6PR)n + 0.0013 DNA_C10H17O8PR2(C5H8O5PR)n + 0.369 Carbohydrates + 0.0756 Lipids => 35.7 ADP_C10H15N5O10P2 + 35.7 Orthophosphate_H3O4P + Biomass

Biomass reaction Biomass formation: 20.7 ATP_C10H16N5O13P3 + 20.7 H2O_H2O + 1.701 1,3-beta-D-Glucan_(C6H10O5)n + 0.0096 alpha,alpha-Trehalose_C12H22O11 + 0.1689 Glycogen_C24H42O21 + 0.051 AMP_C10H14N5O7P + 0.33208 L-Alanine_C3H7NO2 + 0.2689 L-Glutamate_C5H9NO4 + 0.15382 L-Aspartate_C4H7NO4 + 0.19585 L-Arginine_C6H14N4O2 + 0.15382 L-Asparagine_C4H8N2O3 + 0.2689 L-Glutamine_C5H10N2O3 + 0.040222 L-Ornithine_C5H12N2O2 + 0.13623 L-Proline_C5H9NO2 + 0.22237 L-Lysine_C6H14N2O2 + 0.24035 Glycine_C2H5NO2 + 0.20297 L-Valine_C5H11NO2 + 0.24287 L-Leucine_C6H13NO2 + 0.14544 L-Isoleucine_C6H13NO2 + 0.10532 L-Phenylalanine_C9H11NO2 + 0.074636 L-Tyrosine_C9H11NO3 + 0.22018 L-Serine_C3H7NO3 + 0.046031 L-Tryptophan_C11H12N2O2 + 0.19541 L-Threonine_C4H9NO3 + 0.0057539 L-Cysteine_C3H7NO2S + 0.024879 L-Methionine_C5H11NO2S + 0.051 GMP_C10H14N5O8P + 0.00082 dGMP_C10H14N5O7P + 0.00118 dAMP_C10H14N5O6P + 0.067 UMP_C9H13N2O9P + 0.05 CMP_C9H14N3O8P + 0.00082 dCMP_C9H14N3O7P + 0.00118 dTMP_C10H15N2O8P + 0.20522 (9Z,12Z,15Z)-Octadecatrienoic acid_C18H30O2 + 0.05984 L-Histidine_C6H9N3O2 + 0.16654 Hexadecanoic acid_C16H32O2 + 0.03292 Octadecanoic acid_C18H36O2 + 0.05956 (9Z)-Hexadecenoic acid_C16H30O2 + 0.33054 (9Z)-Octadecenoic acid_C18H34O2 + 0.20522 (9Z,12Z)-Octadecadienoic acid_C18H32O2 + 0.001 1,2-Diacyl-sn-glycerol 3-phosphate_C5H7O8PR2 + 0.001 Phosphatidylserine_C8H12NO10PR2 + 0.002 Cardiolipin_C13H18O17P2R4 + 0.064 Phosphatidylethanolamine_C7H12NO8PR2 + 0.116 Phosphatidylcholine_C10H18NO8PR2 + 0.003 1-Phosphatidyl-D-myo-inositol_C11H17O13PR2 + 0.002 Zymosterol_C27H44O + 0.0388 Ergosterol_C28H44O + 0.0007 Episterol_C28H46O + 0.0007 Fecosterol_C28H46O + 0.0002 Lanosterol_C30H50O + 0.00070255 Host-(GlcNAc)2(Man)9 => 20.7 ADP_C10H15N5O10P2 + 20.7 Orthophosphate_H3O4P + Biomass